Alanine--tRNA ligase, cytoplasmic (gene AARS, UniProt P49588, HMDBP00625, locus 16q22); also called AlaRS, Alanine--tRNA ligase, Renal carcinoma antigen NY-REN-42, Alanyl-tRNA synthetase

Organism: Homo sapiens
Type: enzyme
EC: 6.1.1.7, 6.-.-.-
Location: Cytoplasm (Potential)
General function: Involved in nucleotide binding
Specific function: Catalyzes the attachment of alanine to tRNA(Ala) in a two-step reaction: alanine is first activated by ATP to form Ala-AMP and then transferred to the acceptor end of tRNA(Ala). Also edits incorrectly charged tRNA(Ala) via its editing domain (By similarity).
Domains: tRNA_SAD (PF07973), DHHA1 (PF02272), tRNA-synt_2c (PF01411)

Reactions:
reaction R03038 (experimental data)

Pathways:
Alanine, aspartate and glutamate metabolism (map00250); Aminoacyl-tRNA biosynthesis (map00970); Lactic Acidemia (SMP00313); Primary Hyperoxaluria Type I (SMP00352); Pyruvate Carboxylase Deficiency (SMP00350)

Associated metabolites:
L-Alanine (PMID 17139284, 17016423, 10871402, 8601277, 7742303); Adenosine monophosphate; Pyrophosphate; Adenosine triphosphate; Phosphate

Gene Ontology:
Biological process: tRNA processing; neuromuscular process controlling balance; response to amino acid stimulus; protein folding; skin development; endoplasmic reticulum unfolded protein response; negative regulation of neuron apoptotic process; hair follicle development; alanyl-tRNA aminoacylation; cerebellar Purkinje cell layer development; tRNA modification
Cellular component: cytosol
Component: cell part; intracellular part; cytoplasm
Function: binding; nucleotide binding; catalytic activity; nucleoside binding; purine nucleoside binding; adenyl nucleotide binding; adenyl ribonucleotide binding; atp binding; ligase activity; nucleic acid binding; ligase activity, forming carbon-oxygen bonds; ligase activity, forming aminoacyl-trna and related compounds; aminoacyl-trna ligase activity; alanine-trna ligase activity
Molecular function: metal ion binding; ATP binding; amino acid binding; tRNA binding; alanine-tRNA ligase activity; aminoacyl-tRNA editing activity
Process: metabolic process; biosynthetic process; macromolecule metabolic process; cellular macromolecule metabolic process; rna metabolic process; ncrna metabolic process; trna metabolic process; trna aminoacylation; trna aminoacylation for protein translation; macromolecule biosynthetic process; cellular macromolecule biosynthetic process; translation; alanyl-trna aminoacylation

References:
PMID 15489334, PMID 19608861, PMID 18669648, PMID 17081983, PMID 19413330, PMID 10508479, PMID 15616553, PMID 7654687, PMID 19661429, PMID 20045102